One subsystem of iCstrKCNa01FB23 (BioModels MODEL2304270005), a genome-scale metabolic model of Corynebacterium striatum: 5 reactions and 4 genes.

1. Glucose-1-phosphate thymidylyltransferase, EC 2.7.7.24
   DTTP + D-Glucose 1-phosphate + H+ => DTDPglucose + Diphosphate  (cytosol)
   Genes: WP_086892194
   Rhea 15225, 15226; KEGG R02328; MetaNetX MNXR69063

2. DTDPglucose 4,6-dehydratase, EC 4.2.1.46
   DTDPglucose => DTDP-4-dehydro-6-deoxy-D-glucose + H2O  (cytosol)
   Genes: WP_086890349 or WP_086892192
   Rhea 17221, 17222; KEGG R06513; MetaNetX MNXR5009

3. DTDP-4-dehydrorhamnose 3,5-epimerase, EC 5.1.3.13
   DTDP-4-dehydro-6-deoxy-D-glucose => DTDP-4-dehydro-6-deoxy-L-mannose  (cytosol)
   Rhea 16969, 16970; KEGG R06514; MetaNetX MNXR74752

4. DTDP-4-dehydrorhamnose reductase, EC 1.1.1.133
   DTDP-4-dehydro-6-deoxy-L-mannose + H+ + NADPH => DTDP-L-rhamnose + NADP+  (cytosol)
   Genes: WP_086892193
   Rhea 21796, 21797; KEGG R02777; MetaNetX MNXR69950

5. DTDP-4-dehydrorhamnose reductase, EC 1.1.1.133
   DTDP-L-rhamnose + NADP+ <=> DTDP-4-dehydro-6-deoxy-L-mannose + H+ + NADPH  (cytosol)
   Genes: WP_086892193
   Rhea 21796, 21797; KEGG R02777; MetaNetX MNXR69950

Genes: WP_086892194, WP_086892193, WP_086890349, WP_086892192

Subsystem: Polyketide sugar unit biosynthesis